Organism: Caenorhabditis elegans

Steps in order:

Step 1: Palmitoylation
Equation: Wnt => Wnt {palmitoylated}
Compartment: endoplasmic reticulum
Catalyst: Porcupine [integral component of endoplasmic reticulum membrane]
Where:
  Wnt: family of Homo sapiens WNT10A, WNT1, WNT5B, WNT7A, WNT8A, WNT11, WNT10B, WNT7B, WNT4, WNT3A, WNT3, WNT9B, WNT9A, WNT8B, WNT2B, WNT2, WNT16, WNT5A, WNT6; Caenorhabditis elegans mom-2; Drosophila melanogaster wg
  Porcupine: family of Caenorhabditis elegans mom-1; Drosophila melanogaster por
References, PMID: 15473860, 10694878, 12717451, 9288750, 8985181, 15166250
Leads to: step 2

Step 2: Translocation
Equation: Wnt {palmitoylated} [endoplasmic reticulum] => Wnt {palmitoylated} [extracellular]
References, PMID: 15473860

Genes (2): mom-1, mom-2
Homo sapiens genes: WNT1, WNT10A, WNT10B, WNT11, WNT16, WNT2, WNT2B, WNT3, WNT3A, WNT4, WNT5A, WNT5B, WNT6, WNT7A, WNT7B, WNT8A, WNT8B, WNT9A, WNT9B
Drosophila melanogaster genes: por, wg

Name of the pathway: Wnt secretory pathway (Canonical) ( C. elegans endoderm induction Wnt signaling pathway Diagram )
INOH (Pathway Commons 12) MI0018524

References, PMID: 15473860